HAUS7: pathway-derived functional interactions
Reactome functional interaction network. Organism: Homo sapiens.

HAUS7 acts on [catalysis] RAB8A.
HAUS7 is acted on by [activation] SEPTIN2.
HAUS7 is acted on by [catalysis, same complex, shared input] PLK1.
HAUS7 is functionally linked, without direction, to [same complex, shared input] AHI1, AJUBA, B9D1, B9D2, BORA, C2CD3, CC2D2A, CEP164, CEP83, CEP89, FBF1, HMMR, MARK4, MKS1, MZT1, MZT2A, MZT2B, NEDD1, NME7, NPHP1, NPHP4, NUMA1, RAB11A, RAB3IP, RPGRIP1L, SCLT1, TCTN1, TCTN2, TCTN3, TMEM216, TMEM67, TPX2, TTBK2, TUBG1, TUBG2, TUBGCP2, TUBGCP3, TUBGCP4, TUBGCP5, TUBGCP6.
HAUS7 is functionally linked, without direction, to [same complex] ACTR1A, AKAP9, ALMS1, AURKA, CCP110, CDK1, CDK5RAP2, CEP131, CEP135, CEP152, CEP162, CEP192, CEP250, CEP290, CEP41, CEP43, CEP57, CEP63, CEP70, CEP72, CEP76, CEP78, CEP97, CETN2, CKAP5, CLASP1, CNTRL, CPAP, CSNK1D, CSNK1E, DCTN1, DCTN2, DCTN3, DYNC1H1, DYNC1I2, DYNLL1, HAUS1, HAUS2, HAUS3, HAUS4, HAUS5, HAUS6, HAUS8, HSP90AA1, IQCB1, KIF24, MAPRE1, NDE1, NEK2, NINL, ODF2, OFD1, PAFAH1B1, PCM1, PCNT, PLK4, PPP2R1A, PRKACA, PRKAR2B, SDCCAG8, SFI1, SSNA1, TUBA1A, TUBA4A, TUBB, TUBB4A, TUBB4B, YWHAE, YWHAG.